A compound

## Properties
  Formula: C17H30O3
  Exact mass: 282.2195
  Mol weight: 282.4183

The compound described above: 6-Oxabicyclo[3.1.0]hexane-2-undecanoic acid methyl ester
KEGG compound C15465

## Cross-references
  PubChem: 17396462
  ChEBI: 79962
  NIKKAJI: J2.794.505H
